Pathway figure: Schematic overview of the hedgehog signaling pathway and some inhibitors of the pathway in preclinical and clinical revisions
Paper: Ovarian cancer stem cells and targeted therapy. Vahideh Keyvani, et al. J Ovarian Res. 2019;12:120. PMC6896744, F2

Caption: Schematic overview of the hedgehog signaling pathway and some inhibitors of the pathway in preclinical and clinical revisions. a In the absence of HH ligands, PTCH inhibits the role of SMO, and GLI proteins are changed by proteosomes to the transcriptional repressor form (GLIR). b Interaction of HH ligands with PTCH unrepresses SMO and creates activated GLI factors (GLIA) which encourage transcription of downstream HH genes. The bound of HH/PTHC complex develops adopted in the endosome and degraded
